Possible Homo sapiens genes, matched automatically to the figure's text: ROCK2, DSTN, CFL2, CFL1, ROCK1

Caption: Inhibitors and activators of each of the molecules in the pathway regulate the effect of cyclic strain on the member(s) downstream, but not upstream. These studies allow the determination of the hierarchical relationships among the signaling molecules shown in this diagram.
Paper: Cyclic Strain-Induced Cytoskeletal Rearrangement of Human Periodontal Ligament Cells via the Rho Signaling Pathway. Jinsong Pan, et al. PLoS One. 2014;9(3):e91580. PMC3950223, F5
Pathway figure: Cyclic Strain-Induced Cytoskeletal Rearrangement of Human Periodontal Ligament Cells via the Rho Signaling Pathway
